Organism: Shewanella frigidimarina (strain NCIMB 400)

Sub-pathway: L-seryl-tRNA(Sec) from L-serine and tRNA(Sec)
Step 1 of 1: Serine--tRNA ligase, gene serS (Sfri_1799), UniProt Q083B6, EC 6.1.1.11
  tRNA(Ser) + L-serine + ATP = L-seryl-tRNA(Ser) + AMP + diphosphate + H(+) [RHEA:12292]
  tRNA(Sec) + L-serine + ATP = L-seryl-tRNA(Sec) + AMP + diphosphate + H(+) [RHEA:42580]
  Location: Cytoplasm
  Evidence for the pathway: by sequence model

Pathway: selenocysteinyl-tRNA(Sec) biosynthesis (aminoacyl-trna biosynthesis) in Shewanella frigidimarina (strain NCIMB 400).
